Organism: Caulobacter vibrioides (strain ATCC 19089 / CIP 103742 / CB 15) (Caulobacter crescentus)

Sub-pathway: coproporphyrinogen-III from 5-aminolevulinate
Step 2 of 4: Porphobilinogen deaminase, gene hemC (CC_0072), UniProt Q9ABZ8, EC 2.5.1.61
  4 porphobilinogen + H2O = hydroxymethylbilane + 4 NH4(+) [RHEA:13185]
  Cofactors: dipyrromethane
  Evidence for the pathway: by sequence model
Step 4 of 4: Uroporphyrinogen decarboxylase, gene hemE (CC_3763), UniProt P0CAX3, EC 4.1.1.37
  uroporphyrinogen III + 4 H(+) = coproporphyrinogen III + 4 CO2 [RHEA:19865]
  Location: Cytoplasm
  Function: Catalyzes the decarboxylation of four acetate groups of uroporphyrinogen III to yield coproporphyrinogen III.
  Evidence for the pathway: by sequence model

Sub-pathway: protoporphyrinogen-IX from coproporphyrinogen-III (O2 route)
Step 1 of 1: Oxygen-dependent coproporphyrinogen-III oxidase, gene hemF (CC_0506), UniProt Q9AAT8, EC 1.3.3.3
  coproporphyrinogen III + O2 + 2 H(+) = protoporphyrinogen IX + 2 CO2 + 2 H2O [RHEA:18257]
  Cofactors: a divalent metal cation
  Location: Cytoplasm
  Evidence for the pathway: by sequence model

Pathway: protoporphyrin-IX biosynthesis (porphyrin-containing compound metabolism) in Caulobacter vibrioides (strain ATCC 19089 / CIP 103742 / CB 15) (Caulobacter crescentus).
